N,N-dipropyl-2-(4-methoxy-3-(2-phenylethoxy)phenyl)ethylamine monohydrochloride
organism not stated, Comparative Toxicogenomics Database, MeSH C083832

Interactions in context:
- N,N-dipropyl-2-(4-methoxy-3-(2-phenylethoxy)phenyl)ethylamine monohydrochloride binds to and results in decreased activity of SIGMAR1 protein (PMID 11006959, 16012353)
